# DNA-PK

Organism: Rattus norvegicus
Source: Phospho.ELM

Substrates and sites (1):
- Tp53 (tumor protein p53): S15 QSDMSIELPLSQETFSCLWKL; PMID 7862459
